Receptor: Plxna3
Organism: Mus musculus
Protein name: Plexin-A3

Ligands in cell-cell communication lists:
1. Sema3f (Semaphorin-3F): listed by Baccin 2020, Cain 2020, CellTalkDB, ConnectomeDB2025, NicheNet v1, OmniPath ligrecextra, Skelly 2018; stimulation; secreted ligand; curators' verdict: not expressed; PMID 25734514, 15721238, 25143608
2. Sema3a (Semaphorin-3A): listed by Cain 2020, ConnectomeDB2025, NicheNet v1, OmniPath ligrecextra, Skelly 2018; predicted; PMID 19020035, 32196115
3. Farp2 (FERM, ARHGEF and pleckstrin domain-containing protein 2): listed by Cain 2020, LIANA mouse consensus, OmniPath ligrecextra, Skelly 2018; PMID 32196115
4. Sema5a (Semaphorin-5A): listed by CellChatDB v2, LIANA mouse consensus; SEMA5 signalling; cell-cell contact; PMID 27533782
5. Sema5b (Semaphorin-5B): listed by CellChatDB v2, LIANA mouse consensus; SEMA5 signalling; cell-cell contact; PMID 27533782
6. Cyr61: listed by NicheNet v1; predicted
7. H2-T23 (H-2 class I histocompatibility antigen, D-37 alpha chain): listed by NicheNet v1; predicted
8. Pcdhb22: listed by NicheNet v1; predicted
9. Sema6d (Semaphorin-6D): listed by NicheNet v1; predicted